Barluenga published the first Rh-catalyzed carbo-[3 + 2] cycloaddition of allenamides 467 with chromium alkenyl(methoxy)carbine complexes 468 ()
PMC4539064
